An enzyme

Reaction:
phosphoenolpyruvate = 3-phosphonopyruvate

Reactions in KEGG:
Phosphoenolpyruvate <=> 3-Phosphonopyruvate (R00661)

Substrates:
phosphoenolpyruvate

Products:
3-phosphonopyruvate

Pathways:
Phosphonate and phosphinate metabolism (map00440)
Biosynthesis of various antibiotics (map00998)
Metabolic pathways (map01100)
Biosynthesis of secondary metabolites (map01110)
Microbial metabolism in diverse environments (map01120)

The enzyme described above: phosphoenolpyruvate mutase
EC 5.4.2.9
Class: Isomerases > Intramolecular transferases > Phosphotransferases (phosphomutases)
Systematic name: phosphoenolpyruvate 2,3-phosphonomutase
Also called: phosphoenolpyruvate-phosphonopyruvate phosphomutase; PEP phosphomutase; phosphoenolpyruvate phosphomutase; PEPPM; PEP phosphomutase

Comment:
Involved in the biosynthesis of the C-P bond, although the equilibrium greatly favours phosphoenolpyruvate.

Orthologs:
phosphoenolpyruvate phosphomutase / 2-hydroxyethylphosphonate cytidylyltransferase (fom1, K23999)
phosphoenolpyruvate phosphomutase (pepM, K01841)

History:
EC 5.4.2.9 created 1990

References:
Bowman E et al. Catalysis and thermodynamics of the phosphoenolpyruvate phosphonopyruvate rearrangement - entry into the phosphonate class of naturally-occurring organo-phosphorus compounds. J Am Chem Soc 110:5575-5576 (1988)
Hidaka T et al. Carboxyphosphonoenolpyruvate phosphonomutase, a novel enzyme catalyzing C-P bond formation. J Bacteriol 172:3066-72 (1990) PMID:2160937
Seidel HM et al. Phosphonate biosynthesis: isolation of the enzyme responsible for the formation of a carbon-phosphorus bond. Nature 335:457-8 (1988) PMID:3138545
